Smoothened Trafficking and Abundance in Hedgehog Signaling
Regulation of Smoothened Trafficking and Abundance in Hedgehog Signaling. Jianhang Jia, et al. Front Cell Dev Biol. 2022;10:847844. PMC8936432, F1

Conserved Hh signaling pathway. Binding of Hh to Ptc releases its inhibition of Smo. Smo inhibits the processing of full-length Ci/Gli (CiF/GliF) into its repressor form (CiR/GliR) and converts CiF/GliF into its activator form (CiA/GliA).
